Reaction: L-homoserine:NAD+ oxidoreductase
KEGG reaction R01773

Equation:
L-Homoserine + NAD+ <=> L-Aspartate 4-semialdehyde + NADH + H+

Compounds:
- NAD+ (C00003, C21H28N7O14P2)
- NADH (C00004, C21H29N7O14P2)
- H+ (C00080, H)
- L-Homoserine (C00263, C4H9NO3)
- L-Aspartate 4-semialdehyde (C00441, C4H7NO3)

Substrate-product pairs:
- NAD+ / NADH (RC00001)
- L-Homoserine / L-Aspartate 4-semialdehyde (RC00087)

Pathways:
- Glycine, serine and threonine metabolism (map00260)
- Cysteine and methionine metabolism (map00270)
- Lysine biosynthesis (map00300)
- Metabolic pathways (map01100)
- Biosynthesis of secondary metabolites (map01110)
- Microbial metabolism in diverse environments (map01120)
- Biosynthesis of amino acids (map01230)

Modules:
- Methionine biosynthesis, aspartate => homoserine => methionine (M00017)
- Threonine biosynthesis, aspartate => homoserine => threonine (M00018)

Enzymes:
- homoserine dehydrogenase (EC 1.1.1.3)

Orthologs:
- homoserine dehydrogenase (hom, K00003): budding yeast HOM6
- bifunctional aspartokinase / homoserine dehydrogenase 1 (thrA, K12524): Arabidopsis AK-HSDH_I, AK-HSDH_II; E. coli thrA
- bifunctional aspartokinase / homoserine dehydrogenase 2 (metL, K12525): E. coli metL

Comment:
- NADP+ (see R01775)

Cross-references:
- RHEA: 15760
